SARNP: pathway-derived functional interactions
Reactome functional interaction network. Organism: Homo sapiens.

- SARNP acts on [catalysis, same complex, shared input] NXF1, NXF2, NXT1.
- SARNP is acted on by [activation, shared input] AAAS, NDC1, NUP107, NUP133, NUP153, NUP155, NUP160, NUP188, NUP205, NUP210, NUP214, NUP35, NUP37, NUP42, NUP43, NUP50, NUP54, NUP58, NUP62, NUP85, NUP88, NUP93, NUP98, POM121, POM121C, RAE1, RANBP2, SEC13, SEH1L, TPR.
- SARNP is acted on by [catalysis, same complex, shared input] CLP1, CPSF6, CPSF7, NUDT21, PCF11.
- SARNP is acted on by [expression control] IRF3.
- SARNP is functionally linked, without direction, to [same complex, shared input] ALYREF, CASC3, CDC40, CHTOP, CPSF1, CPSF2, CPSF3, CPSF4, CSTF1, CSTF2, CSTF2T, CSTF3, DDX39A, DDX39B, DHX38, EIF4A3, FIP1L1, MAGOH, MAGOHB, NCBP1, NCBP2, PABPN1, PAPOLA, POLDIP3, RBM8A, RNPS1, SLU7, SRRM1, SRSF1, SRSF11, SRSF2, SRSF3, SRSF4, SRSF5, SRSF6, SRSF7, SRSF9, SYMPK, THOC1, THOC2, THOC3, THOC5, THOC6, THOC7, U2AF1, U2AF1L4, U2AF2, UPF3B, WDR33, ZC3H11A.